ROCK2 (Rho associated coiled-coil containing protein kinase 2)
Homo sapiens, PhosphoSitePlus kinase-substrate dataset

Notation: residue and position, then seven residues on each side, with modifiable residues in lower case

Substrates (20):
- NFATC1 (nuclear factor of activated T cells 1): S241 PRHsPSTsPRAsVTE (in vitro)
- MYL2 (myosin light chain 2): S15 KRAGGANsNVFsMFE (in vivo and in vitro)
- LIMK2 (LIM domain kinase 2): T505 NDRKKRYtVVGNPYW in PK_Tyr_Ser-Thr (in vivo)
- APP (amyloid beta precursor protein): T654 MLKKKQYtsIHHGVV in APP_amyloid (in vitro)
- DAB2 (DAB adaptor protein 2): S723 KPAPRQVsLPVTkst (in vitro)
- PPP1R14B (protein phosphatase 1 regulatory inhibitor subunit 14B): T57 VRRQGKVtVkYDRKE in PP1_inhibitor (in vitro)
- SORL1 (sortilin related receptor 1): S2206 APMITGFsDDVPMVI (in vitro)
- VIM (vimentin): S72 ssAVrLrssVPGVRL in Filament_head (in vivo)
- CNN3 (calponin 3): S293 QGtGTNGsEIsDSDy (in vitro)
- SLC9A1 (solute carrier family 9 member A1): T653 LRsYNRHtLVADPyE in NEXCaM_BD (in vitro)
- PPP1R14A (protein phosphatase 1 regulatory inhibitor subunit 14A): T38 QkRHARVtVkYDRRE in PP1_inhibitor (in vitro)
- MYL9 (myosin light chain 9): T19 KKRPQRAtsNVFAMF (in vivo, mouse kinase)
- SH3GL2 (SH3 domain containing GRB2 like 2, endophilin A1): T14 KKQFHKAtQKVSEKV in BAR (in vivo and in vitro)
- EEF1A1 (eukaryotic translation elongation factor 1 alpha 1): T432 AVRDMrQtVAVGVIk in GTP_EFTU_D3 (in vitro)
- CFL1 (cofilin 1): S3 _____MAsGVAVsDG (in vivo, mouse kinase)
- DPYSL2 (dihydropyrimidinase like 2): T555 DNIPRRttQRIVAPP (in vivo)
- PPP1R12A (protein phosphatase 1 regulatory subunit 12A): T696 ARQsRRstQGVtLtD (in vivo)
- ROCK2 (Rho associated coiled-coil containing protein kinase 2): S1374 MkIQQNQsIRRPsRQ (in vitro); S1366 ARssPRtsMkIQQNQ (in vitro); S1379 NQsIRRPsRQLAPNK (in vitro)
- NCF1 (neutrophil cytosolic factor 1): S345 QARPGPQsPGsPLEE (in vivo and in vitro)
- BACE1 (beta-secretase 1): S498 DDFADDIsLLk____ (in vitro)
